SynGO synapse annotation of Prkci
Organism: Rattus norvegicus
Type: Gene Ontology causal activity model
Rationale: This publication provides some evidence that PKC lambda/iota regulates the insertion of AMPAR at the PSD. -A specific shRNA blocks the induction of LTP in hippocampal slices, which can be rescued by re-expression of PKC-lambda. (Figure 1) -PI3K activation increases PKC lambda auto-phosphorylation and EPSC amplitudes. This is inhibited by PKC-lambda shRNA, and an inhibitor (Myr-aPKC-PS, more commonly known as ZIP) with some specificity to PKC-lambda. (Figure 2). -PI3K activation leads to increased surface expression of GluRs, which is inhibited by Myr-aPKC-PS (Figure 3C-F). -PI3K activation leads to increased mEPSC amplitudes, which can be blocked by PKC-lambda shRNA and Myr-aPKC-PS (Figure 3G-H). It should be noted that at the concentration used, Myr-aPKC-PS also strongly inhibits PKC-zeta (see Figure 1D and Tsokas et al 2016). Thus, in several assays in this publication, it cannot be excluded that observed effects are mediated by PKC-zeta. The role of PKC-lambda in LTP is debated and likely involves an interplay with PKC-zeta expression (Tsokas et al 2016).. Experimental description: Male Sprague Dawley rats, 2-3 weeks old, were anaesthetized with ethyl ether and decapitated. The species of the PKClambda overexpression construct is traced back to *rat* via accession NM_022507.1 (supplemental information)

Annotated activities:
1. activity of Prkci [RNAi, cell fractionation, cell-based assay, confocal microscopy, patch-clamp recording, pharmacological assay, qualitative western immunoblotting: PMID 23511975]
   part of: regulation of postsynaptic membrane neurotransmitter receptor levels (occurs in glutamatergic synapse (part of hippocampal formation)) [PMID 23511975]
2. activity of Prkci [RNAi, cell fractionation, cell-based assay, confocal microscopy, patch-clamp recording, pharmacological assay, qualitative western immunoblotting: PMID 23511975]
   part of: regulation of postsynaptic membrane neurotransmitter receptor levels (occurs in Schaffer collateral - CA1 synapse) [PMID 23511975]

Gene products: Prkci